The Role of p16INK4a Pathway in Human Epidermal Stem Cell Self-Renewal, Aging and Cancer
The Role of p16INK4a Pathway in Human Epidermal Stem Cell Self-Renewal, Aging and Cancer. Daniela D’Arcangelo, et al. Int J Mol Sci. 2017 Jul;18(7):1591. PMC5536078

Epigenetic and transcriptional regulation of p16INK4a. (A) Epigenetic regulation of p16INK4a—The genomic INK/ARF locus is depicted as a bold line, with exons indicated by colored vertical lines (not drawn to scale). The coding regions of INK4b (CDKN2B) are shown in red, those of ARF in orange and those of INK4a (CDKN2A) in blue. Epigenetic repressors (red) and activators (green) have the opposite function in INK/ARF locus regulation; (B) Transcriptional activators and repressors of p16INK4a—The p16INK4a promoter is depicted as bold line with binding sites indicated by white rectangles (not drawn to scale). Expression of p16INK4a requires the action of transcription factors (green) that recruit and/or facilitate RNA polymerase association with the promoter. Transcriptional repressors (red) have an opposite function.

Text mining of the figure suggests these Homo sapiens genes: COL4A5, HELLS, CDKN2A, CTCF, SMARCA1, KMT5A, KDM6B
